Data on one enzyme class from the literature (BRENDA)
Reaction: 5-guanidino-2-oxopentanoate = 4-guanidinobutanal + CO2

Natural substrates and products:
- 5-Guanidino-2-oxopentanoate -> ? (enzyme is involved in catabolism of L-Arg, no activity in starved cells); Pseudomonas putida [Fan 1975]
- 5-Guanidino-2-oxopentanoate -> ? (induced by Arg or gamma-guanidinobutyraldehyde); Pseudomonas putida, Pseudomonas putida P2 [Vanderbilt 1975]

Substrates and products:
- 5-Guanidino-2-oxopentanoate -> 4-Guanidinobutyraldehyde + CO2; Pseudomonas aeruginosa, Pseudomonas aeruginosa PAO4558 [Yang 2007]
- 5-Guanidino-2-oxopentanoate -> 4-Guanidinobutyraldehyde + CO2 (i.e. alpha-ketoarginine); Pseudomonas putida, Pseudomonas putida P2 [Fan 1975, Vanderbilt 1975]

Cofactors:
- NAD+ (required); Pseudomonas putida [Vanderbilt 1975]
- thiamine diphosphate (required); Pseudomonas putida [Fan 1975, Vanderbilt 1975]

Metals and ions:
- Ca2+ (activates, half-maximal activity at 0.6 mM); Pseudomonas putida [Vanderbilt 1975]
- Co2+ (activates, half-maximal activity at 0.3 mM); Pseudomonas putida [Vanderbilt 1975]
- Mg2+ (activates, half-maximal activity at 0.3 mM); Pseudomonas putida [Vanderbilt 1975]
- Mn2+ (activates, half-maximal activity at 0.03 mM); Pseudomonas putida [Vanderbilt 1975]
- Ni2+ (activates); Pseudomonas putida [Vanderbilt 1975]
- Zn2+ (activates); Pseudomonas putida [Vanderbilt 1975]

Inhibitors (-):
- alpha-Hydroxy-delta-guanidino-N-pentanoate (weak); Pseudomonas putida [Vanderbilt 1975]
- delta-Guanidinopentanoate; Pseudomonas putida [Vanderbilt 1975]
- epsilon-Guanidinohexanoate; Pseudomonas putida [Vanderbilt 1975]
- Ethylguanidine; Pseudomonas putida [Vanderbilt 1975]
- gamma-Guanidinobutanoate (weak); Pseudomonas putida [Vanderbilt 1975]
- gamma-guanidinobutyraldehyde; Pseudomonas putida [Vanderbilt 1975]
- Guanidinoacetate (weak); Pseudomonas putida [Vanderbilt 1975]
- Hexylguanidine; Pseudomonas putida [Vanderbilt 1975]
- L-Arg (weak); Pseudomonas putida [Vanderbilt 1975]

kcat:
- 167 s-1 for 5-guanidino-2-oxopentanoate; Pseudomonas putida [Vanderbilt 1975]

Localisation:
- intracellular; Pseudomonas putida [Fan 1975]

pH optimum:
- 8.5; Pseudomonas putida [Vanderbilt 1975]

Temperature optimum:
- 70 °C; Pseudomonas putida [Vanderbilt 1975]

Thermal stability:
- 80 °C (30 min, stable); Pseudomonas putida [Vanderbilt 1975]

Cloning:
- expressed in Escherichia coli DH5alpha cells; Pseudomonas aeruginosa [Yang 2007]

Enzyme: EC 4.1.1.75: 5-guanidino-2-oxopentanoate decarboxylase.
Class: Lyases > Carbon-carbon lyases > Carboxy-lyases
Synonyms: Decarboxylase, 2-oxoarginine, alpha-Ketoarginine decarboxylase, KAD, 2-ketoarginine decarboxylase, 2-KA decarboxylase, AruI
BRENDA pathways: arginine metabolism
KEGG pathways: Arginine and proline metabolism
MetaCyc pathways: L-arginine degradation IX (arginine:pyruvate transaminase pathway); L-arginine degradation VIII (arginine oxidase pathway); L-arginine degradation XII
Protein:
- Pseudomonas putida, Pseudomonas putida P2, Pseudomonas aeruginosa [Fan 1975, Vanderbilt 1975, Yang 2007]
Names used:
- 2-KA decarboxylase; Pseudomonas aeruginosa [Yang 2007]
- 2-ketoarginine decarboxylase; Pseudomonas aeruginosa [Yang 2007]
- AruI; Pseudomonas aeruginosa [Yang 2007]

References:
[Fan 1975] Fan, C.L.; Rodwell, V.W. Physiological consequences of starvation in Pseudomonas putida: degradation of intracellular protein and loss of activity of the inducible enzymes of L-arginine catabolism (1975), J. Bacteriol., 124, 1302-1311.
[Vanderbilt 1975] Vanderbilt, A.S.; Gaby, N.S.; Rodwell, V.W. Intermediates and enzymes between alpha-ketoarginine and gamma-guanidinobutyrate in the L-arginine catabolic pathway of Pseudomonas putida (1975), J. Biol. Chem., 250, 5322-5329.
[Yang 2007] Yang, Z.; Lu, C.D. Functional genomics enables identification of genes of the arginine transaminase pathway in Pseudomonas aeruginosa (2007), J. Bacteriol., 189, 3945-3953.